Reaction catalysed:
- 3-oxalomalate = oxaloacetate + glyoxylate
Rhea reactions: 3-oxalomalate = oxaloacetate + glyoxylate (RHEA:22032)

This is EC 4.1.3.13, oxalomalate lyase.
Other names: 3-oxalomalate glyoxylate-lyase
Class: Lyases (EC 4.-.-.-) > Carbon-carbon lyases (EC 4.1.-.-) > Oxo-acid-lyases (EC 4.1.3.-)
